MNXR150291: reaction in the MetaNetX namespace

Reaction: 2 a reduced flavin (MNXM728238) + O2 (MNXM735438) + strictosamide ketolactam (MNXM819024) = 2 an oxidized flavin (MNXM729100) + Pumiloside (MNXM7720) + 3 H2O (WATER)
Not balanced or not checked.
EC numbers: 1.14.14

The same reaction in each source database:
- MetaCyc RXN-14030: strictosamide ketolactam + dioxygen + 2 a reduced [NADPH-hemoprotein reductase] => pumiloside + 3 H2O + 2 an oxidized [NADPH-hemoprotein reductase]
